A1BG: innate immunity interactions
Curated in InnateDB. Organism: Homo sapiens.

- LGALS3 interacts with A1BG (physical association). pull down, serum, PMID 18263896